lydicene synthase
Rhea reaction RHEA:75183

Enzyme classification: EC 4.2.3.210, lydicene synthase
Equation: (2E,6E,10E)-geranylgeranyl diphosphate = lydicene + diphosphate
Participants:
- (2E,6E,10E)-geranylgeranyl diphosphate [2-trans,6-trans,10-trans-geranylgeranyl diphosphate(3−)]: CHEBI:58756; formula C20H33O7P2, charge -3; SMILES CC(C)=CCC/C(C)=C/CC/C(C)=C/CC/C(C)=C/COP(=O)([O-])OP(=O)([O-])[O-]
- lydicene: CHEBI:194193; formula C20H32, charge 0; SMILES CC1=CC[C@]2(C)CC[C@@]3(C)CCC(C)(C)CC3=C2CC1
- diphosphate [diphosphate(3−)]: CHEBI:33019; formula HO7P2, charge -3; SMILES O=P([O-])([O-])OP(=O)([O-])O
Reaction SMILES (left to right): CC(C)=CCC/C(C)=C/CC/C(C)=C/CC/C(C)=C/COP(=O)([O-])OP(=O)([O-])[O-]>>CC1=CC[C@]2(C)CC[C@@]3(C)CCC(C)(C)CC3=C2CC1.O=P([O-])([O-])OP(=O)([O-])O
Status: approved, chemically balanced.
Cross-references: MetaCyc RXN-23540; KEGG R13103

Enzymes curated in Swiss-Prot (1 proteins, 1 organisms):
- Streptomyces lydicus: stlTC, Lydicene synthase (P0DYA5; physiological direction left-to-right; experimental; PMID:28371074)

Literature: PMID:28371074
